Regulatory functions of irisin in osteoarthritis relief through modulation of chondrocyte metabolism
Irisin in the modulation of bone and cartilage homeostasis: a review on osteoarthritis relief potential. Mengtong Zhang, et al. Front Physiol. 2025;16(NA). PMC12043700, F6

Regulatory functions of irisin in osteoarthritis relief through modulation of chondrocyte metabolism. Irisin enhances mitochondrial function via UCP1/SIRT3 signaling, upregulating Mfn1 and downregulating Drp1 to promote mitochondrial fusion. Irisin also inhibits pyroptosis through the NLRP3/caspase-1 pathway. Additionally, irisin blocks the PI3K/Akt/NF-κB signaling and suppresses JNK and p38 MAPK. This regulation leads to a balance in ECM homeostasis, with upregulation of genes promoting ECM formation (TIMP-1, COLII) and downregulation of genes linked to ECM degradation (MMP-1, COL X)

Candidate Homo sapiens genes, from OCR of the figure and alias matching: IL1R1, UCP1, SIRT3, TFAM, MFN1, NLRP3
